# SIRT4
Type: protein
Organism: Homo sapiens
Identifier: Q9Y6E7
Protein name: NAD-dependent protein lipoamidase sirtuin-4, mitochondrial

Targets:
SIRT4 down-regulates the activity of GLUD1 by glycosylation. PMID 16959573
SIRT4 down-regulates the activity of GLUD2 by glycosylation. PMID 16959573